MetaCyc pathway: pentose phosphate pathway (oxidative branch) I

4 reactions in ModelSEED biochemistry, ordered through shared intermediates.

1. rxn00604 | D-glucose-6-phosphate:NADP+ 1-oxidoreductase | NADP + D-glucose-6-phosphate <=> NADPH + H+ + 6-phospho-D-glucono-1-5-lactone | EC 1.1.1.363, 1.1.1.49; dG'0 -1.0 +/- 1.1 kcal/mol (openTECR)
2. rxn01476 | 6-Phospho-D-glucono-1,5-lactone lactonohydrolase | H2O + 6-phospho-D-glucono-1-5-lactone => H+ + 6-Phospho-D-gluconate | EC 3.1.1.31; dG'0 -5.3 +/- 0.4 kcal/mol (eQuilibrator)
3. rxn01115 | 6-phospho-D-gluconate:NADP+ 2-oxidoreductase (decarboxylating) | NADP + 6-Phospho-D-gluconate <=> NADPH + CO2 + D-Ribulose5-phosphate | EC 1.1.1.351, 1.1.1.44
4. rxn01975 | beta-D-Glucose-6-phosphate:NADP+ 1-oxoreductase | NADP + beta-D-Glucose 6-phosphate <=> NADPH + H+ + 6-phospho-D-glucono-1-5-lactone | EC 1.1.1.49; dG'0 -1.0 +/- 1.1 kcal/mol (openTECR)

Classes: Pentose Phosphate Pathways; Fermentation to Lactate; Pyruvate Fermentation to Ehanol; Fermentation of Pyruvate; Fermentation to Short-Chain Fatty Acids; Fermentation to Alcohols; ; Sugar Degradation; Carbohydrate Degradation; Generation of Precursor Metabolite and Energy; Degradation/Utilization/Assimilation

Contained in: pentose phosphate pathway; superpathway of glucose and xylose degradation; heterolactic fermentation